RDX (Homo sapiens): relations recorded in Comparative Toxicogenomics Database
Gene-to-gene relations here were derived automatically, often by joining two papers through a shared chemical. They need not mean that one gene acts on the other.

RDX has its expression controlled by FGF2 [PMID 37664457].
RDX has its state changed by FLOT1 [PMID 22669515, 25895662]; FLOT2 [PMID 22669515, 25895662].
RDX is affected by 1-chloro-2,4-dinitrobenzene; 2,2',4,4'-Tetrabromodiphenyl ether [PMID 31675489]; 2,3,7,8-tetrachlorodibenzodioxine [PMID 22298810, 22574217, 24680724, 29704546]; 2,4,6-tribromophenol [PMID 31675489]; 2,4-dibromophenyl 2,4,6-tribromophenyl ether [PMID 31675489]; 2-methylcholine [PMID 21179406]; 3,3',5,5'-tetrabromobisphenol A [PMID 31675489]; 5-aza-2'-deoxycytidine [PMID 19194470]; 5-fluorouracil [PMID 16584549]; Bisphenol B [PMID 34186270]; CH-223191 [PMID 29704546]; FR900359 [PMID 37730182]; Gold [PMID 36057382]; Resveratrol [PMID 23557933]; acrolein [PMID 32699268, 32845096]; aflatoxin B1 [PMID 28458013]; all-trans-retinoic acid [PMID 33167477]; alpha-pinene [PMID 32699268]; aristolochic acid A [PMID 33212167]; benzo[a]pyrene [PMID 24464499, 27901495]; benzo[a]pyrene diol epoxide I [PMID 20018196]; bisphenol A [PMID 31675489, 37567409]; bisphenol F [PMID 34186270]; cadmium dichloride [PMID 18560533, 26472689]; cisplatin [PMID 27594783].
RDX is affected by cobalt dichloride [PMID 19320972, 19376846]; copper(II) sulfate [PMID 19549813]; crocidolite asbestos [PMID 29523930]; cyclosporin A [PMID 20106945, 25562108]; decabromodiphenyl ether [PMID 31675489]; ethyl methanesulfonate [PMID 23649840]; haloperidol [PMID 34122009]; isoflavones [PMID 17374662]; ivermectin [PMID 32959892]; lycopene [PMID 16886892]; methyl methanesulfonate [PMID 23649840]; ozone [PMID 32699268, 32845096]; paracetamol [PMID 27761495]; ribonucleotide; silicon dioxide [PMID 25895662]; tanespimycin [PMID 31370342]; uranium atom [PMID 15672453]; volatile organic compound [PMID 32699268].